ENDOG: pathway-derived functional interactions
Reactome functional interaction network. Organism: Homo sapiens.

- ENDOG is acted on by [expression control] CTCF.